A biochemical reaction

## Equation
Ammonia + 3 NAD+ + 2 H2O <=> Nitrite + 3 NADH + 3 H+

## Compounds
* H2O (C00001, H2O)
* NAD+ (C00003, C21H28N7O14P2)
* NADH (C00004, C21H29N7O14P2)
* Ammonia (C00014, NH3)
* H+ (C00080, H)
* Nitrite (C00088, HNO2)

## Substrate-product pairs
* NAD+ / NADH (RC00001)
* Ammonia / Nitrite (RC00176)

## Pathways
* Nitrogen metabolism (map00910)
* Metabolic pathways (map01100)
* Microbial metabolism in diverse environments (map01120)
* Nitrogen cycle (map01310)

## Modules
* Dissimilatory nitrate reduction, nitrate => ammonia (M00530)
* Assimilatory nitrate reduction, nitrate => ammonia (M00531)

The reaction described above: ammonia:NAD+ oxidoreductase
KEGG reaction R00787

## Enzymes
* nitrite reductase (NADH) (EC 1.7.1.15)
* nitrite reductase [NAD(P)H] (EC 1.7.1.4)

## Orthologs
* nitrite reductase [NAD(P)H] (nasB, K00361)
* nitrite reductase (NADH) large subunit (nirB, K00362): E. coli nirB
* nitrite reductase (NADH) small subunit (nirD, K00363): E. coli nirD
* nitrite reductase (NAD(P)H) (NIT-6, K17877)
* nitrite reductase [NAD(P)H] small subunit (nasE, K26138)
* nitrite reductase [NAD(P)H] large subunit (nasD, nasB, K26139)

## Comment
* NADPH (see R00789)
* NH3 + H2O <=> NH4OH

## Cross-references
* RHEA: 24631
